Organism: Homo sapiens
Source: PhosphoSitePlus regulatory sites

Modified sites with a known effect (2):
- T107 phosphorylation: ELTHNWGtEDDETQS | domain Glyoxalase | function: molecular association, regulation; protein stabilization; ubiquitination; enzymatic activity, inhibited; protein conformation; enzymatic activity, induced | other binding: Other (disrupted) | note: disrupts binding to Hemimercaptal; inhibits ubiquitination | PMID 32966793; 33459186
- Y136 phosphorylation: GIAVPDVySACKRFE | domain Glyoxalase | function: enzymatic activity, induced | PMID 34838714

Protein: GLO1 (glyoxalase I)
Protein type: Carbohydrate Metabolism - pyruvate; EC 4.4.1.5; Lyase
UniProt: Q04760
